Pathway: chorismate biosynthesis
Organism: Phenylobacterium zucineum (strain HLK1)

Class: Metabolic intermediate biosynthesis

Sub-pathway: chorismate from D-erythrose 4-phosphate and phosphoenolpyruvate
Step 2 of 7: 3-dehydroquinate synthase, gene aroB (PHZ_c0743), UniProt B4RG33, EC 4.2.3.4
  7-phospho-2-dehydro-3-deoxy-D-arabino-heptonate = 3-dehydroquinate + phosphate [RHEA:21968]
  Cofactors: Co(2+), Zn(2+), NAD(+)
  Location: Cytoplasm
  Function: Catalyzes the conversion of 3-deoxy-D-arabino-heptulosonate 7-phosphate (DAHP) to dehydroquinate (DHQ).
  Evidence for the pathway: by sequence model
Step 3 of 7: 3-dehydroquinate dehydratase, gene aroQ (PHZ_c1849), UniProt B4RCS3, EC 4.2.1.10
  3-dehydroquinate = 3-dehydroshikimate + H2O [RHEA:21096]
  Function: Catalyzes a trans-dehydration via an enolate intermediate.
  Evidence for the pathway: by sequence model
Step 4 of 7: Shikimate dehydrogenase (NADP(+)), gene aroE (PHZ_c0003), UniProt B4RBF7, EC 1.1.1.25
  shikimate + NADP(+) = 3-dehydroshikimate + NADPH + H(+) [RHEA:17737]
  Evidence for the pathway: by sequence model
Step 6 of 7: 3-phosphoshikimate 1-carboxyvinyltransferase, gene aroA (PHZ_c0188), UniProt B4RCK3, EC 2.5.1.19
  3-phosphoshikimate + phosphoenolpyruvate => 5-O-(1-carboxyvinyl)-3-phosphoshikimate + phosphate [RHEA:21256]
  Location: Cytoplasm
  Function: Catalyzes the transfer of the enolpyruvyl moiety of phosphoenolpyruvate (PEP) to the 5-hydroxyl of shikimate-3-phosphate (S3P) to produce enolpyruvyl shikimate-3-phosphate and inorganic phosphate.
  Evidence for the pathway: by sequence model
Step 7 of 7: Chorismate synthase, gene aroC (PHZ_c2740), UniProt B4RHV8, EC 4.2.3.5
  5-O-(1-carboxyvinyl)-3-phosphoshikimate = chorismate + phosphate [RHEA:21020]
  Cofactors: FMNH2
  Function: Catalyzes the anti-1,4-elimination of the C-3 phosphate and the C-6 proR hydrogen from 5-enolpyruvylshikimate-3-phosphate (EPSP) to yield chorismate, which is the branch point compound that serves as the starting substrate for the three terminal pathways of aromatic amino acid biosynthesis. This reaction introduces a second double bond into the aromatic ring system.
  Evidence for the pathway: by sequence model
